EC 2.1.1.187: 23S rRNA (guanine(745)-N(1))-methyltransferase

Reaction catalysed:
- guanosine(745) in 23S rRNA + S-adenosyl-L-methionine = N(1)-methylguanosine(745) in 23S rRNA + S-adenosyl-L-homocysteine + H(+)
Other names: 23S rRNA m(1)G(745) methyltransferase; ribosomal RNA(m(1)G)-methylase
Comments:
- The enzyme specifically methylates guanine(745) at N(1) in 23S rRNA.
- Formerly EC 2.1.1.51.
Class: Transferases (EC 2.-.-.-) > Transferring one-carbon groups (EC 2.1.-.-) > Methyltransferases (EC 2.1.1.-)
Rhea reactions: guanosine(745) in 23S rRNA + S-adenosyl-L-methionine = N(1)-methylguanosine(745) in 23S rRNA + S-adenosyl-L-homocysteine + H(+) (RHEA:42900)

Swiss-Prot proteins (1 in 1 organisms):
- Escherichia coli (strain K12): rlmA (P36999)
